Data on one enzyme class from the literature (BRENDA) (part 1 of 11)
Reaction: sedoheptulose 7-phosphate + D-glyceraldehyde 3-phosphate = D-ribose 5-phosphate + D-xylulose 5-phosphate

Enzyme: EC 2.2.1.1: transketolase.
Class: Transferases > Transferring aldehyde or ketonic groups > Transketolases and transaldolases
Synonyms: glycolaldehydetransferase, TKA, TKL1, Tkl2, TKT, TktA, TktB, TKTc, TKTL-1, TKTL1, TKTL2, TKTp, transketolase, transketolase A, transketolase B, transketolase like 1, transketolase-like 1, transketolase-like enzyme 1, transketolase-like-1, transketolase-like-1-gene, transketolase-like-2
BRENDA pathways: pentose phosphate pathway; photosynthesis
KEGG pathways: Biosynthesis of ansamycins; Biosynthesis of secondary metabolites; Carbon fixation in photosynthetic organisms; Methane metabolism; Microbial metabolism in diverse environments; Pentose phosphate pathway
MetaCyc pathways: Bifidobacterium shunt; Calvin-Benson-Bassham cycle; Rubisco shunt; formaldehyde assimilation II (assimilatory RuMP Cycle); formaldehyde assimilation III (dihydroxyacetone cycle); pentose phosphate pathway (non-oxidative branch) I; pentose phosphate pathway (non-oxidative branch) II; pentose phosphate pathway (partial); superpathway of glucose and xylose degradation
Protein:
- Cyberlindnera jadinii, Lactiplantibacillus pentosus, Oryctolagus cuniculus, Saccharomyces pastorianus, Alcaligenes faecalis, Rattus norvegicus, Saccharomyces cerevisiae, Sus scrofa, Homo sapiens, Mus musculus, Escherichia coli, synthetic construct, Trypanosoma brucei, Rhodopseudomonas palustris, Bacillus methanolicus, Bacillus methanolicus MGA3, Escherichia coli AV139, Arabidopsis thaliana, Chromobacterium violaceum, Neoporphyra haitanensis, Geobacillus stearothermophilus, Craterostigma plantagineum, Cucumis sativus [Racker 1961, Domagk 1965, Horecker 1956, Klein 1977, Kochetov 1982a, Kochetov 1982b, Philippov 1980, Mocali 1989, Warnock 1982, Takeuchi 1986, Paoletti 1986, Paoletti 1983, Schellenberg 1982, Kuimov 1989, Masri 1988, Blass 1982, Heinrich 1971, Meshalkina 1995, Soh 1998, Nilsson 1998, Schneider 1998, Schenk 1998, Esakova 2004, Golbik 2005, Selivanov 2004]
- further papers [Selivanov 2003, Esakova 2005a, Sevostyanova 2006, Ospanov 2007a, Smith 2006, Ospanov 2006, Kochetov 2005, Boren 2006, Esakova 2005b, Sevestre 2006, Lee 2008, Hu 2007, Yurshev 2007, Meshalkina 2008, Ospanov 2007b, Thomas 2008a, Thomas 2008b, Aucamp 2008, Miller 2007, Zerilli 2008, Chen 2007, Voelker 2007, Lonsdale 2006, Alexander-Kaufman 2009, Krockenberger 2007]
- further papers [Froehlich 2009, Hibbert 2007, Hibbert 2008, Domain 2007, Foeldi 2007, Sevostyanova 2008, Oh 2009, Charmantray 2008, Smith 2008, Sayar 2009a, Sayar 2009b, Sevostyanova 2009, Matosevic 2009, Wu 2009, Obiol-Pardo 2009, Zhao 2009, Meshalkina 2011, Meshalkina 2010, Kim 2012, Jahromi 2011, Stoffel 2011, Domain 2011, Hu 2011, Solovjeva 2012, Ranoux 2012]
- further papers [Markert 2014, Vimala 2016, Khozaei 2015, Xu 2016, Solovjeva 2018, Henriquez 2020, Shi 2019, Zhou 2017, Ricciardelli 2015, Payongsri 2015, Saravanan 2017, Zhang 2016, Huo 2018, Mesquita 2015, Bi 2019]
- JM 107/pQR 700; Escherichia coli [Gyamerah 1997]
- K12; Escherichia coli [Sprenger 1995]
- and strain 124A; Moniliella megachiliensis, Moniliella megachiliensis SN-G42 [Sawada 2009]
- baker's yeast; Saccharomyces cerevisiae [Racker 1961, De La Haba 1955, Kochetov 1975, Egan 1981, Demuynck 1990, Kochetov 1982b, Wikner 1997, Fiedler 2001, Schneider 1998]
- brewer's yeast, strain Sapporo; Saccharomyces pastorianus [Saitou 1974]
- clone NF54; Plasmodium falciparum [Joshi 2008]
- isoform Tkt3; isoforms Tkt7 and Tkt10; Craterostigma plantagineum [Willige 2009]
- overexpression in Escherichia coli; Cereibacter sphaeroides [Bobst 2004]
- spinach; Spinacia oleracea [Teige 1989, Racker 1961, Horecker 1956, Demuynck 1990, Murphy 1982, Flechner 1996, Schenk 1998]
- sugarcane; Saccharum officinarum [Kalhori 2013]
- wheat, cv. Sappo; Triticum aestivum [Murphy 1982]
- A0A0F6B484, A0A0F6B483, A0A0F6B4M5, A0A0F6B6H7; Salmonella enterica subsp. enterica serovar Typhimurium, Salmonella enterica subsp. enterica serovar Typhimurium ATCC 14028s [Shaw 2018]
- A0A1L7NSX5, A0A1L7NSY2; Moniliella megachiliensis, Moniliella megachiliensis SN-124A [Iwata 2017]
- CHLRE_02g080200v5 (A8IAN1); Chlamydomonas reinhardtii [Pasquini 2017]
- TK (G8EX76) (cultivar Jinyou 3); Cucumis sativus [Bi 2013]
- TKL1 (F4JBY2) (ecotype Col-0); Arabidopsis thaliana [Zhao 2018]
- TKL1 (P23254); Saccharomyces cerevisiae [Kochetov 2014, Solovjeva 2016]
- TKL1 (P23254) (baker's yeast); Saccharomyces cerevisiae [Nilsson 1997, Kovina 2000, Schenk 1998]
- TKL1 (P23254), TKL2 (P33315); Saccharomyces cerevisiae [Matsushika 2012]
- tkt (A0A0I9QGZ2); Geobacillus stearothermophilus [Abdoul Zabar 2015, Yi 2015, Ali 2015]
- tkt (A0A0I9QGZ2) (formerly Bacillus stearothermophilus); Geobacillus stearothermophilus [Abdoul-Zabar 2013]
- TKT (P29401); Homo sapiens [Lovato 2008, Mitschke 2010, Obiol-Pardo 2012, Sheng 2013, Prejano 2019]
- TKT (P34736); Scheffersomyces stipitis [Hsu 2016]
- Tkt (P40142) (Balb-c mice); Mus musculus, Mus musculus Balb-c [Le Huerou 2008]
- tkt (P9WG25); Mycobacterium tuberculosis, Mycobacterium tuberculosis H37Rv [Fullam 2012, Shcherbakova 2022, Gushchina 2023]
- TKT (Q8MPM3); Leishmania mexicana [Naula 2008]
- TKT (Q8MPM3) (expression in Escherichia coli); Leishmania mexicana [Veitch 2004]
- tktA (P27302); Escherichia coli [Asztalos 2007, Martinez-Torres 2007, Baierl 2018, Yu 2020, Subrizi 2016, Klaus 2017, Affaticati 2016]
- tktA (P27302), tktB (P33570) (tktA (P27302): strain derivatives of MG1655; tktB (P33570): strain derivatives of MG1655); Escherichia coli [Harinarayanan 2008]

References:
[Teige 1989] Teige, M.; Melzer, M.; Suss, K.H. Purification, properties and in situ localization of the amphibolic enzymes D-ribulose 5-phosphate 3-epimerase and transketolase from spinach chloroplasts (1989), Eur. J. Biochem., 252, 237-244.
[Racker 1961] Racker, E. Transketolase (1961), The Enzymes, 2nd Ed. (Boyer, P. D. , Lardy, H. , Myrbäck, K. , eds. ), 5, 397-406.
[Domagk 1965] Domagk, G.F.; Horecker, B.L. Fructose ane erythrose metabolism in Alcaligensis faecalis (1965), Arch. Biochem. Biophys., 109, 342-349.
[Horecker 1956] Horecker, B.L.; Smyrniotis, P.Z.; Hurwitz, J. The role of xylulose 5-phosphate in the transketolase reaction (1956), J. Biol. Chem., 223, 1009-1019.
[De La Haba 1955] De La Haba, G.; Leder, I.G.; Racker, E. Crystalline transketolase from bakers yeast: isolation and properties (1955), J. Biol. Chem., 214, 409-426.
[Klein 1977] Klein, H.; Brand, K. Purification and properties of transketolase from Candida utilis (1977), Hoppe-Seyler's Z. Physiol. Chem., 358, 1325-1337.
[Kochetov 1975] Kochetov, G.A.; Philippov, P.P.; Razjivin, A.P.; Tikhomirova, N.K. Kinetics of reconstruction of holo-transketolase (1975), FEBS Lett., 53, 211-212.
[Saitou 1974] Saitou, S.; Ozawa, T.; Tomita, I. The purification and some properties of brewers yeast apotransketolase (1974), FEBS Lett., 40, 114-118.
[Kochetov 1982a] Kochetov, G.A. Determination of transketolase activity via ferricyanide reduction (1982), Methods Enzymol., 89, 43-44.
[Egan 1981] Egan, R.M.; Sable, H.Z. Transketolase kinetics. The slow reconstitution of the holoenzyme is due to rate-limiting dimerization of the subunits (1981), J. Biol. Chem., 256, 4877-4883.
[Demuynck 1990] Demuynck, C.; Fisson, F.; Bennani-Baiti, I.; Samaki, H.; Mani, J.C. Immunoaffinity purification of transketolases from yeast and spnich leaves (1990), Agric. Biol. Chem., 54, 3073-3078.
[Murphy 1982] Murphy, D.J.; Walker, D.A. The properties from transketolase from photosynthetic tissue (1982), Planta, 155, 316-320.
[Kochetov 1982b] Kochetov, G.A. Transketolase from yeast, rat liver, and pig liver (1982), Methods Enzymol., 90, 209-223.
[Philippov 1980] Philippov, P.P.; Shestakova, I.K.; Tikhomirova, N.K.; Kochetov, G.A. Characterization and properties of pig liver transketolase (1980), Biochim. Biophys. Acta, 613, 359-369.
[Mocali 1989] Mocali, A.; Paoletti, F. Transketolase from human leukocytes. Isolation, properties and induction of polyclonal antibodies (1989), Eur. J. Biochem., 180, 213-219.
[Warnock 1982] Warnock, L.G.; Prudhomme, C.R. The isolation and preliminary characterization of apotransketolase from human erythrocytes (1982), Biochem. Biophys. Res. Commun., 106, 719-723.
[Takeuchi 1986] Takeuchi, T.; Nishino, K.; Itokawa, Y. Purification and characterization of, and preparation of an antibody to, transketolase from human red blood cells (1986), Biochim. Biophys. Acta, 872, 24-32.
[Paoletti 1986] Paoletti, F.; Aldinucci, D. Immunoaffinity purification of rat liver transketolase: evidence for multiple forms of the enzyme (1986), Arch. Biochem. Biophys., 245, 212-219.
[Paoletti 1983] Paoletti, F. Purification and properties of transketolase from fresh rat liver (1983), Arch. Biochem. Biophys., 222, 489-496.
[Schellenberg 1982] Schellenberg, G.D.; Wilson, N.M.; Copeland, B.R.; Furlong, C.E. Transketolase from human red blood cells (1982), Methods Enzymol., 90, 223-228.
[Kuimov 1989] Kuimov, A.N.; Kovina, M.V.; Kochetov, G.A. Inhibition of transketolase by N-acetylimidazole (1989), Biochem. Int., 17, 517-521.
[Masri 1988] Masri, S.W.; Ali, M.; Gubler, C.J. Isolation of transketolase from rabbit liver and comparison of some of its kinetic properties with transketolase from other sources (1988), Comp. Biochem. Physiol. B, 90, 167-172.
[Blass 1982] Blass, J.P.; Piacentini, S.; Boldizsar, E.; Baker, A. Kinetic studies of mouse brain transketolase (1982), J. Neurochem., 39, 729-733.
[Heinrich 1971] Heinrich, P.C.; Wiss, O. Transketolase from human erythrocytes. Purification and properties (1971), Helv. Chim. Acta, 54, 2658-2668.
[Meshalkina 1995] Meshalkina, L.E.; Neef, H.; Tjaglo, M.V.; Schellenberger, A.; Kochetov, G.A. The presence of a hydroxyl group at the C-1 atom of the transketolase substrate molecule is necessary for the enzyme to perform the transferase reaction (1995), FEBS Lett., 375, 220-222.
[Nilsson 1997] Nilsson, U.; Meshalkina, L.; Lindqvist, Y.; Schneider, G. Examination of substrate binding in thiamin diphosphate-dependent transketolase by protein crystallography and site-directed mutagenesis (1997), J. Biol. Chem., 272, 1864-1869.
[Wikner 1997] Wikner, C.; Nilsson, U.; Meshalkina, L.; Udekwu, C.; Lindqvist, Y.; Schneider, G. Identification of catalytically important residues in yeast transketolase (1997), Biochemistry, 36, 15643-15649.
[Soh 1998] Soh, Y.; Song, B.J.; Jeng, J.; Kallarakal, A.T. Critical role of Arg433 in rat transketolase activity as probed by site-directed mutagenesis (1998), Biochem. J., 333, 367-372.
[Nilsson 1998] Nilsson, U.; Hecquet, L.; Gefflaut, T.; Guerard, C.; Schneider, G. Asp477 is a determinant of the enantioselectivity in yeast transketolase (1998), FEBS Lett., 424, 49-52.
[Kovina 2000] Kovina, M.V.; Tikhonova, O.V.; Solov'eva, O.N.; Bykova, I.A.; Ivanov, A.S.; Kochetov, G.A. Influence of transketolase substrates on its conformation (2000), Biochem. Biophys. Res. Commun., 275, 968-972.
[Fiedler 2001] Fiedler, E.; Golbik, R.; Schneider, G.; Tittmann, K.; Neef, H.; Konig, S.; Hubner, G. Examination of donor substrate conversion in yeast transketolase (2001), J. Biol. Chem., 276, 16051-16058.
[Flechner 1996] Flechner, A.; Dressen, U.; Westhoff, P.; Henze, K.; Schnarrenberger, C.; Martin, W. Molecular characterization of transketolase (EC 2.2.1.1) active in the Calvin cycle of spinach chloroplasts (1996), Plant Mol. Biol., 32, 475-484.
[Sprenger 1995] Sprenger, G.A.; Schoerken, U.; Sprenger, G.; Sahm, H. Transketolase A of Escherichia coli K12. Purification and properties of the enzyme from recombinant strains (1995), Eur. J. Biochem., 230, 525-532.
[Gyamerah 1997] Gyamerah, M.; Willetts, A.J. Kinetics of overexpressed transketolase from Escherichia coli JM 107/pQR 700 (1997), Enzyme Microb. Technol., 20, 127-134.
[Schneider 1998] Schneider, G.; Lindqvist, Y. Crystallography and mutagenesis of transketolase: mechanistic implications for enzymic thiamin catalysis (1998), Biochim. Biophys. Acta, 1385, 387-398.
[Schenk 1998] Schenk, G.; Duggleby, R.G.; Nixon, P.F. Properties and functions of the thiamin diphosphate dependent enzyme transketolase (1998), Int. J. Biochem. Cell Biol., 30, 1297-1318.
[Bobst 2004] Bobst, C.E.; Tabita, F.R. The role of cysteine 160 in thiamine diphosphate binding of the Calvin-Benson-Bassham cycle transketolase of Rhodobacter sphaeroides (2004), Arch. Biochem. Biophys., 426, 43-54.
[Veitch 2004] Veitch, N.J.; Maugeri, D.A.; Cazzulo, J.J.; Lindqvist, Y.; Barrett, M.P. Transketolase from Leishmania mexicana has a dual subcellular localization (2004), Biochem. J., 382, 759-767.
[Esakova 2004] Esakova, O.A.; Meshalkina, L.E.; Golbik, R.; Hubner, G.; Kochetov, G.A. Donor substrate regulation of transketolase (2004), Eur. J. Biochem., 271, 4189-4194.
[Golbik 2005] Golbik, R.; Meshalkina, L.E.; Sandalova, T.; Tittmann, K.; Fiedler, E.; Neef, H.; Konig, S.; Kluger, R.; Kochetov, G.A.; Schneider, G.; Hubner, G. Effect of coenzyme modification on the structural and catalytic properties of wild-type transketolase and of the variant E418A from Saccharomyces cerevisiae (2005), Febs J., 272, 1326-1342.
[Selivanov 2004] Selivanov, V.A.; Kovina, M.V.; Kochevova, N.V.; Meshalkina, L.E.; Kochetov, G.A. Kinetic study of the H103A mutant yeast transketolase (2004), FEBS Lett., 567, 270-274.
[Selivanov 2003] Selivanov, V.A.; Kovina, M.V.; Kochevova, N.V.; Meshalkina, L.E.; Kochetov, G.A. Studies of thiamin diphosphate binding to the yeast apotransketolase (2003), J. Mol. Catal. B, 26, 33-40.
[Esakova 2005a] Esakova, O.A.; Khanova, E.A.; Meshalkina, L.E.; Golbik, R.; Huebner, G.; Kochetov, G.A. Effect of transketolase substrates on holoenzyme reconstitution and stability (2005), Biochemistry, 70, 770-776.
[Sevostyanova 2006] Sevostyanova, I.A.; Solovjeva, O.N.; Kochetov, G.A. Two methods for determination of transketolase activity (2006), Biochemistry, 71, 560-562.
[Ospanov 2007a] Ospanov, R.V.; Kochetov, G.A.; Kurganov, B.I. Influence of donor substrate on kinetic parameters of thiamine diphosphate binding to transketolase (2007), Biochemistry, 72, 84-92.
[Smith 2006] Smith, M.E.; Kaulmann, U.; Ward, J.M.; Hailes, H.C. A colorimetric assay for screening transketolase activity (2006), Bioorg. Med. Chem., 14, 7062-7065.
[Ospanov 2006] Ospanov, R.; Kochetov, G.; Kurganov, B. Theoretical model of interactions between ligand-binding sites in a dimeric protein and its application for the analysis of thiamine diphosphate binding to yeast transketolase (2006), Biophys. Chem., 124, 106-114.
[Kochetov 2005] Kochetov, G.A.; Sevostyanova, I.A. Binding of the coenzyme and formation of the transketolase active center (2005), IUBMB Life, 57, 491-497.
[Boren 2006] Boren, J.; Ramos-Montoya, A.; Bosch, K.S.; Vreeling, H.; Jonker, A.; Centelles, J.J.; Cascante, M.; Frederiks, W.M. In situ localization of transketolase activity in epithelial cells of different rat tissues and subcellularly in liver parenchymal cells (2006), J. Histochem. Cytochem., 54, 191-199.
[Esakova 2005b] Esakova, O.A.; Meshalkina, L.E.; Kochetov, G.A. Effects of transketolase cofactors on its conformation and stability (2005), Life Sci., 78, 8-13.
[Sevestre 2006] Sevestre, A.; Charmantray, F.; Helaine, V.; Lasikova, A.; Hecquet, L. Synthesis of stereochemical probes for new fluorogenic assays for yeast transketolase variants (2006), Tetrahedron, 62, 3969-3976.
[Lee 2008] Lee, J.Y.; Cheong, D.E.; Kim, G.J. A novel assay system for the measurement of transketolase activity using xylulokinase from Saccharomyces cerevisiae (2008), Biotechnol. Lett., 30, 899-904.
[Hu 2007] Hu, L.H.; Yang, J.H.; Zhang, D.T.; Zhang, S.; Wang, L.; Cai, P.C.; Zheng, J.F.; Huang, J.S. The TKTL1 gene influences total transketolase activity and cell proliferation in human colon cancer LoVo cells (2007), Anticancer Drugs, 18, 427-433.
[Yurshev 2007] Yurshev, V.A.; Sevostyanova, I.A.; Solovjeva, O.N.; Zabrodskaya, S.V.; Kochetov, G.A. Nonequivalence of transketolase active centers with respect to acceptor substrate binding (2007), Biochem. Biophys. Res. Commun., 361, 1044-1047.
[Meshalkina 2008] Meshalkina, L.E.; Kochetov, G.A.; Brauer, J.; Huebner, G.; Tittmann, K.; Golbik, R. New evidence for cofactors amino group function in thiamin catalysis by transketolase (2008), Biochem. Biophys. Res. Commun., 366, 692-697.
[Asztalos 2007] Asztalos, P.; Parthier, C.; Golbik, R.; Kleinschmidt, M.; Huebner, G.; Weiss, M.S.; Friedemann, R.; Wille, G.; Tittmann, K. Strain and near attack conformers in enzymic thiamin catalysis: X-ray crystallographic snapshots of bacterial transketolase in covalent complex with donor ketoses xylulose 5-phosphate and fructose 6-phosphate, and in noncovalent complex with acceptor aldose ribose 5-phosphate (2007), Biochemistry, 46, 12037-12052.
[Ospanov 2007b] Ospanov, R.V.; Kochetov, G.A.; Kurganov, B.I. Influence of donor substrate on kinetic parameters of thiamine diphosphate binding to transketolase (2007), Biochemistry (Moscow), 72, 84-92.
[Thomas 2008a] Thomas, A.A.; Le Huerou, Y.; De Meese, J.; Gunawardana, I.; Kaplan, T.; Romoff, T.T.; Gonzales, S.S.; Condroski, K.; Boyd, S.A.; Ballard, J.; Bernat, B.; DeWolf, W.; Han, M.; Lee, P.; Lemieux, C.; Pedersen, R.; Pheneger, J.; Poch, G.; Smith, D.; Sullivan, F.; Weiler, S.; Wright, S.K.; Lin, J.; Brandhuber, B.; Vigers, G. Synthesis, in vitro and in vivo activity of thiamine antagonist transketolase inhibitors (2008), Bioorg. Med. Chem. Lett., 18, 2206-2210.
[Le Huerou 2008] Le Huerou, Y.; Gunawardana, I.; Thomas, A.A.; Boyd, S.A.; de Meese, J.; Dewolf, W.; Gonzales, S.S.; Han, M.; Hayter, L.; Kaplan, T.; Lemieux, C.; Lee, P.; Pheneger, J.; Poch, G.; Romoff, T.T.; Sullivan, F.; Weiler, S.; Wright, S.K.; Lin, J. Prodrug thiamine analogs as inhibitors of the enzyme transketolase (2008), Bioorg. Med. Chem. Lett., 18, 505-508.
[Thomas 2008b] Thomas, A.A.; De Meese, J.; Le Huerou, Y.; Boyd, S.A.; Romoff, T.T.; Gonzales, S.S.; Gunawardana, I.; Kaplan, T.; Sullivan, F.; Condroski, K.; Lyssikatos, J.P.; Aicher, T.D.; Ballard, J.; Bernat, B.; DeWolf, W.; Han, M.; Lemieux, C.; Smith, D.; Weiler, S.; Wright, S.K.; Vigers, G.; Brandhuber, B. Non-charged thiamine analogs as inhibitors of enzyme transketolase (2008), Bioorg. Med. Chem. Lett., 18, 509-512.
[Aucamp 2008] Aucamp, J.P.; Martinez-Torres, R.J.; Hibbert, E.G.; Dalby, P.A. A microplate-based evaluation of complex denaturation pathways: structural stability of Escherichia coli transketolase (2008), Biotechnol. Bioeng., 99, 1303-1310.
[Miller 2007] Miller, O.J.; Hibbert, E.G.; Ingram, C.U.; Lye, G.J.; Dalby, P.A. Optimisation and evaluation of a generic microplate-based HPLC screen for transketolase activity (2007), Biotechnol. Lett., 29, 1759-1770.
[Zerilli 2008] Zerilli, M.; Amato, M.C.; Martorana, A.; Cabibi, D.; Coy, J.F.; Cappello, F.; Pompei, G.; Russo, A.; Giordano, C.; Rodolico, V. Increased expression of transketolase-like-1 in papillary thyroid carcinomas smaller than 1.5 cm in diameter is associated with lymph-node metastases (2008), Cancer, 113, 936-944.
[Chen 2007] Chen, B.H.; Baganz, F.; Woodley, J.M. Modelling and optimization of a transketolase-mediated carbon-carbon bond formation reaction (2007), Chem. Eng. Sci., 62, 3178-3184.
[Martinez-Torres 2007] Martinez-Torres, R.J.; Aucamp, J.P.; George, R.; Dalby, P.A. Structural stability of E. coli transketolase to urea denaturation (2007), Enzyme Microb. Technol., 41, 653-662.
[Voelker 2007] Voelker, H.U.; Scheich, M.; Schmausser, B.; Kaemmerer, U.; Eck, M. Overexpression of transketolase TKTL1 is associated with shorter survival in laryngeal squamous cell carcinomas (2007), Eur. Arch. Otorhinolaryngol., 264, 1431-1436.
[Lonsdale 2006] Lonsdale, D. Three case reports to illustrate clinical applications in the use of erythrocyte transketolase (2006), Evid. Based. Complement Alternat. Med., 4, 247-250.
[Alexander-Kaufman 2009] Alexander-Kaufman, K.; Harper, C. Transketolase: Observations in alcohol-related brain damage research (2009), Int. J. Biochem. Cell Biol., 41, 717-720.
[Krockenberger 2007] Krockenberger, M.; Honig, A.; Rieger, L.; Coy, J.F.; Sutterlin, M.; Kapp, M.; Horn, E.; Dietl, J.; Kammerer, U. Transketolase-like 1 expression correlates with subtypes of ovarian cancer and the presence of distant metastases (2007), Int. J. Gynecol. Cancer, 17, 101-106.
[Froehlich 2009] Froehlich, E.; Fink, I.; Wahl, R. Is transketolase like 1 a target for the treatment of differentiated thyroid carcinoma? A study on thyroid cancer cell lines (2009), Invest. New Drugs, 27, 297-303.
[Naula 2008] Naula, C.; Alibu, V.P.; Brock, J.M.; Veitch, N.J.; Burchmore, R.J.; Barrett, M.P. A new erythrose 4-phosphate dehydrogenase coupled assay for transketolase (2008), J. Biochem. Biophys. Methods, 70, 1185-1187.
[Hibbert 2007] Hibbert, E.G.; Senussi, T.; Costelloe, S.J.; Lei, W.; Smith, M.E.; Ward, J.M.; Hailes, H.C.; Dalby, P.A. Directed evolution of transketolase activity on non-phosphorylated substrates (2007), J. Biotechnol., 131, 425-432.
[Hibbert 2008] Hibbert, E.G.; Senussi, T.; Smith, M.E.; Costelloe, S.J.; Ward, J.M.; Hailes, H.C.; Dalby, P.A. Directed evolution of transketolase substrate specificity towards an aliphatic aldehyde (2008), J. Biotechnol., 134, 240-245.
[Joshi 2008] Joshi, S.; Singh, A.R.; Kumar, A.; Misra, P.C.; Siddiqi, M.I.; Saxena, J.K. Molecular cloning and characterization of Plasmodium falciparum transketolase (2008), Mol. Biochem. Parasitol., 160, 32-41.
[Lovato 2008] Lovato, L.; Cianti, R.; Gini, B.; Marconi, S.; Bianchi, L.; Armini, A.; Anghileri, E.; Locatelli, F.; Paoletti, F.; Franciotta, D.; Bini, L.; Bonetti, B. Transketolase and CNPase I are specifically recognized by IgG autoantibodies in multiple sclerosis patients (2008), Mol. Cell. Proteomics, 7, 2337-2349.
[Domain 2007] Domain, F.; Bina, X.R.; Levy, S.B. Transketolase A, an enzyme in central metabolism, derepresses the marRAB multiple antibiotic resistance operon of Escherichia coli by interaction with MarR (2007), Mol. Microbiol., 66, 383-394.
[Harinarayanan 2008] Harinarayanan, R.; Murphy, H.; Cashel, M. Synthetic growth phenotypes of Escherichia coli lacking ppGpp and transketolase A (tktA) are due to ppGpp-mediated transcriptional regulation of tktB (2008), Mol. Microbiol., 69, 882-894.
[Foeldi 2007] Foeldi, M.; Stickeler, E.; Bau, L.; Kretz, O.; Watermann, D.; Gitsch, G.; Kayser, G.; Zur Hausen, A.; Coy, J.F. Transketolase protein TKTL1 overexpression: A potential biomarker and therapeutic target in breast cancer (2007), Oncol. Rep., 17, 841-845.
[Sevostyanova 2008] Sevostyanova, I.A.; Yurshev, V.A.; Solovjeva, O.N.; Zabrodskaya, S.V.; Kochetov, G.A. Effect of bivalent cations on the interaction of transketolase with its donor substrate (2008), Proteins, 71, 541-545.
[Oh 2009] Oh, S.H.; Witek, R.P.; Bae, S.H.; Darwiche, H.A.; Jung, Y.; Pi, L.; Brown, A.; Petersen, B.E. Detection of transketolase in bone marrow-derived insulin producing cells: Benfotiamine enhances insulin synthesis and glucose metabolism (2009), Stem Cells Dev., 18, 37-46.
[Charmantray 2008] Charmantray, F.; Helaine, V.; Lasikova, A.; Legeret, B.; Hecquet, L. Chemoenzymatic synthesis of L-tyrosine derivative for a transketolase assay (2008), Tetrahedron Lett., 49, 3229-3233.
[Smith 2008] Smith, M.; Hibbert, E.; Jones, A.; Dalby, P.; Hailesa, H. Enhancing and reversing the stereoselectivity of Escherichia coli transketolase via single-point mutations (2008), Adv. Synth. Catal., 350, 2631-2638.
[Sayar 2009a] Sayar, N.; Chen, B.; Lye, G.; Woodley, J. Modelling and simulation of a transketolase mediated reaction: Sensitivity analysis of kinetic parameters (2009), Biochem. Eng. J., 47, 1-9.
[Sayar 2009b] Sayar, N.; Chen, B.; Lye, G.; Woodley, J. Process modelling and simulation of a transketolase mediated reaction: Analysis of alternative modes of operation (2009), Biochem. Eng. J., 47, 10-18.
[Sevostyanova 2009] Sevostyanova, I.A.; Selivanov, V.A.; Yurshev, V.A.; Solovjeva, O.N.; Zabrodskaya, S.V.; Kochetov, G.A. Cooperative binding of substrates to transketolase from Saccharomyces cerevisiae (2009), Biochemistry (Moscow), 74, 789-792.
[Matosevic 2009] Matosevic, S.; Lye, G.J.; Baganz, F. Design and characterization of a prototype enzyme microreactor: Quantification of immobilized transketolase kinetics (2009), Biotechnol. Prog., 26, 118-126.
[Wu 2009] Wu, H.T.; Allie, N.; Myer, L.; Govender, D. Anaplastic nephroblastomas express transketolase-like enzyme 1 (2009), J. Clin. Pathol., 62, 460-463.
[Obiol-Pardo 2009] Obiol-Pardo, C.; Rubio-Martinez, J. Homology modeling of human transketolase: description of critical sites useful for drug design and study of the cofactor binding mode (2009), J. Mol. Graph. Model., 27, 723-734.
[Zhao 2009] Zhao, Y.; Pan, X.; Zhao, J.; Wang, Y.; Peng, Y.; Zhong, C. Decreased transketolase activity contributes to impaired hippocampal neurogenesis induced by thiamine deficiency (2009), J. Neurochem., 111, 537-546.
[Willige 2009] Willige, B.C.; Kutzer, M.; Tebartz, F.; Bartels, D. Subcellular localization and enzymatic properties of differentially expressed transketolase genes isolated from the desiccation tolerant resurrection plant Craterostigma plantagineum (2009), Planta, 229, 659-666.
[Sawada 2009] Sawada, K.; Taki, A.; Yamakawa, T.; Seki, M. Key role for transketolase activity in erythritol production by Trichosporonoides megachiliensis SN-G42 (2009), J. Biosci. Bioeng., 108, 385-390.
[Meshalkina 2011] Meshalkina, L.E.; Solovjeva, O.N.; Kochetov, G.A. Interaction of transketolase from human tissues with substrates (2011), Biochemistry (Moscow), 76, 1061-1064.
[Meshalkina 2010] Meshalkina, L.E.; Solovjeva, O.N.; Khodak, Y.A.; Drutsa, V.L.; Kochetov, G.A. Isolation and properties of human transketolase (2010), Biochemistry (Moscow), 75, 873-880.
[Kim 2012] Kim, Y.; Kim, E.Y.; Seo, Y.M.; Yoon, T.K.; Lee, W.S.; Lee, K.A. Function of the pentose phosphate pathway and its key enzyme, transketolase, in the regulation of the meiotic cell cycle in oocytes (2012), Clin. Exp. Reprod. Med., 39, 58-67.
[Matsushika 2012] Matsushika, A.; Goshima, T.; Fujii, T.; Inoue, H.; Sawayama, S.; Yano, S. Characterization of non-oxidative transaldolase and transketolase enzymes in the pentose phosphate pathway with regard to xylose utilization by recombinant Saccharomyces cerevisiae (2012), Enzyme Microb. Technol., 51, 16-25.
[Mitschke 2010] Mitschke, L.; Parthier, C.; Schroeder-Tittmann, K.; Coy, J.; Luedtke, S.; Tittmann, K. The crystal structure of human transketolase and new insights into its mode of action (2010), J. Biol. Chem., 285, 31559-31570.
[Jahromi 2011] Jahromi, R.R.; Morris, P.; Martinez-Torres, R.J.; Dalby, P.A. Structural stability of E. coli transketolase to temperature and pH denaturation (2011), J. Biotechnol., 155, 209-216.
[Stoffel 2011] Stoffel, S.A.; Alibu, V.P.; Hubert, J.; Ebikeme, C.; Portais, J.C.; Bringaud, F.; Schweingruber, M.E.; Barrett, M.P. Transketolase in Trypanosoma brucei (2011), Mol. Biochem. Parasitol., 179, 1-7.
[Domain 2011] Domain, F.; Bina, X.; Levy, S. Transketolase A, an enzyme in central metabolism, derepresses the marRAB multiple antibiotic resistance operon of Escherichia coli by interaction with MarR (2011), Mol. Microbiol., 80, 853-853.
[Fullam 2012] Fullam, E.; Pojer, F.; Bergfors, T.; Jones, T.; Cole, S. Structure and function of the transketolase from Mycobacterium tuberculosis and comparison with the human enzyme (2012), Open Biology, 2, 110026.
[Hu 2011] Hu, C.W.; Chang, Y.L.; Chen, S.J.; Kuo-Huang, L.L.; Liao, J.C.; Huang, H.C.; Juan, H.F. Revealing the functions of the transketolase enzyme isoforms in Rhodopseudomonas palustris using a systems biology approach (2011), PLoS ONE, 6, e28329.
[Obiol-Pardo 2012] Obiol-Pardo, C.; Alcarraz-Vizan, G.; Cascante, M.; Rubio-Martinez, J. Diphenyl urea derivatives as inhibitors of transketolase: a structure-based virtual screening (2012), PLoS ONE, 7, e32276.
[Solovjeva 2012] Solovjeva, O.N.; Sevostyanova, I.A.; Yurshev, V.A.; Selivanov, V.A.; Kochetov, G.A. Effects of free Ca2+ on kinetic characteristics of holotransketolase (2012), Protein J., 31, 137-140.
[Ranoux 2012] Ranoux, A.; Arends, I.; Hanefeld, U. Development of screening methods for transketolase activity and substrate scope (2012), Tetrahedron Lett., 53, 790-793.
[Abdoul-Zabar 2013] Abdoul-Zabar, J.; Sorel, I.; Helaine, V.; Charmantray, F.; Devamani, T.; Yi, D.; De Berardinis, V.; Louis, D.; Marliere, P.; Fessner, W.; Hecquet, L. Thermostable transketolase from Geobacillus stearothermophilus: Characterization and catalytic properties (2013), Adv. Synth. Catal., 355, 116-128.
[Abdoul Zabar 2015] Abdoul Zabar, J.; Lorilliere, M.; Yi, D.; Thangavelu, S.; Devamani, T.; Nauton, L.; Charmantray, F.; Helaine, V.; Fessner, W.; Hecquet, L. Engineering a thermostable transketolase for unnatural conversion of (2S)-hydroxyaldehydes (2015), Adv. Synth. Catal., 357, 1715-1720.
[Kochetov 2014] Kochetov, G.A.; Solovjeva, O.N. Structure and functioning mechanism of transketolase (2014), Biochim. Biophys. Acta, 1844, 1608-1618.
[Solovjeva 2016] Solovjeva, O.N.; Kovina, M.V.; Kochetov, G.A. Substrate inhibition of transketolase (2016), Biochim. Biophys. Acta, 1864, 280-282.
[Markert 2014] Markert, B.; Stolzenberger, J.; Brautaset, T.; Wendisch, V.F. Characterization of two transketolases encoded on the chromosome and the plasmid pBM19 of the facultative ribulose monophosphate cycle methylotroph Bacillus methanolicus (2014), BMC Microbiol., 14, 7.
[Yi 2015] Yi, D.; Saravanan, T.; Devamani, T.; Charmantray, F.; Hecquet, L.; Fessner, W.D. A thermostable transketolase evolved for aliphatic aldehyde acceptors (2015), Chem. Commun. (Camb.), 51, 480-483.
[Ali 2015] Ali, G.; Moreau, T.; Forano, C.; Mousty, C.; Prevot, V.; Charmantray, F.; Hecquet, L. Chiral polyol synthesis catalyzed by a thermostable transketolase immobilized on layered double hydroxides in ionic liquids (2015), ChemCatChem, 7, 3163-3170.
[Sheng 2013] Sheng, X.; Liu, Y.; Liu, C. Theoretical studies on the common catalytic mechanism of transketolase by using simplified models (2013), J. Mol. Graph. Model., 39, 23-28.
[Vimala 2016] Vimala, A.; Harinarayanan, R. Transketolase activity modulates glycerol-3-phosphate levels in Escherichia coli (2016), Mol. Microbiol., 100, 263-277.
[Khozaei 2015] Khozaei, M.; Fisk, S.; Lawson, T.; Gibon, Y.; Sulpice, R.; Stitt, M.; Lefebvre, S.C.; Raines, C.A. Overexpression of plastid transketolase in tobacco results in a thiamine auxotrophic phenotype (2015), Plant Cell, 27, 432-447.
[Bi 2013] Bi, H.; Wang, M.; Dong, X.; Ai, X. Cloning and expression analysis of transketolase gene in Cucumis sativus L. (2013), Plant Physiol. Biochem., 70, 512-521.
[Xu 2016] Xu, I.M.; Lai, R.K.; Lin, S.H.; Tse, A.P.; Chiu, D.K.; Koh, H.Y.; Law, C.T.; Wong, C.M.; Cai, Z.; Wong, C.C.; Ng, I.O. Transketolase counteracts oxidative stress to drive cancer development (2016), Proc. Natl. Acad. Sci. USA, 113, 725-734.
[Kalhori 2013] Kalhori, N.; Nulit, R.; Go, R. Cloning, expression and characterization of sugarcane (Saccharum officinarum L.) transketolase (2013), Protein J., 32, 551-559.
[Iwata 2017] Iwata, H.; Kobayashi, Y.; Mizushima, D.; Watanabe, T.; Ogihara, J.; Kasumi, T. Complementary function of two transketolase isoforms from Moniliella megachiliensis in relation to stress response (2017), AMB Express, 7, 45 .
[Pasquini 2017] Pasquini, M.; Fermani, S.; Tedesco, D.; Sciabolini, C.; Crozet, P.; Naldi, M.; Henri, J.; Vothknecht, U.; Bertucci, C.; Lemaire, S.D.; Zaffagnini, M.; Francia, F. Structural basis for the magnesium-dependent activation of transketolase from Chlamydomonas reinhardtii (2017), Biochim. Biophys. Acta, 1861, 2132-2145 .
[Solovjeva 2018] Solovjeva, O.N.; Kovina, M.V.; Zavialova, M.G.; Zgoda, V.G.; Shcherbinin, D.S.; Kochetov, G.A. New in the mechanism of one-substrate transketolase reaction (2018), Biosci. Rep., 40, BSR20180246 .
[Henriquez 2020] Henriquez, M.J.; Braun-Galleani, S.; Nesbeth, D.N. Whole cell biosynthetic activity of Komagataella phaffii (Pichia pastoris) GS115 strains engineered with transgenes encoding Chromobacterium violaceum omega-transaminase alone or combined with native transketolase (2020), Biotechnol. Prog., 36, e2893 .
[Shi 2019] Shi, J.; Wang, W.; Lin, Y.; Xu, K.; Xu, Y.; Ji, D.; Chen, C.; Xie, C. Insight into transketolase of Pyropia haitanensis under desiccation stress based on integrative analysis of omics and transformation (2019), BMC Plant Biol., 19, 475 .
[Zhou 2017] Zhou, C.; Saravanan, T.; Lorilliere, M.; Wei, D.; Charmantray, F.; Hecquet, L.; Fessner, W.D.; Yi, D. Second-generation engineering of a thermostable transketolase (TKGst) for aliphatic aldehyde acceptors with either improved or reversed stereoselectivity (2017), ChemBioChem, 18, 455-459 .
[Baierl 2018] Baierl, A.; Theorell, A.; Mackfeld, U.; Marquardt, P.; Hoffmann, F.; Moers, S.; Noeh, K.; Buchholz, P.; Pleiss, J.; Pohl, M. Towards a mechanistic understanding of factors controlling the stereoselectivity of transketolase (2018), ChemCatChem, 10, 2601-2611 .
[Prejano 2019] Prejano, M.; Medina, F.E.; Fernandes, P.A.; Russo, N.; Ramos, M.J.; Marino, T. The catalytic mechanism of human transketolase (2019), Chemphyschem, 20, 2881-2886 .
[Ricciardelli 2015] Ricciardelli, C.; Lokman, N.A.; Cheruvu, S.; Tan, I.A.; Ween, M.P.; Pyragius, C.E.; Ruszkiewicz, A.; Hoffmann, P.; Oehler, M.K. Transketolase is upregulated in metastatic peritoneal implants and promotes ovarian cancer cell proliferation (2015), Clin. Exp. Metastasis, 32, 441-455 .
[Payongsri 2015] Payongsri, P.; Steadman, D.; Hailes, H.C.; Dalby, P.A. Second generation engineering of transketolase for polar aromatic aldehyde substrates (2015), Enzyme Microb. Technol., 71, 45-52 .
[Yu 2020] Yu, H.; Hernandez Lopez, R.I.; Steadman, D.; Mendez-Sanchez, D.; Higson, S.; Cazares-Koerner, A.; Sheppard, T.D.; Ward, J.M.; Hailes, H.C.; Dalby, P.A. Engineering transketolase to accept both unnatural donor and acceptor substrates and produce alpha-hydroxyketones (2020), FEBS J., 287, 1758-1776 .
[Subrizi 2016] Subrizi, F.; Cardenas-Fernandez, M.; Lye, G.; Ward, J.; Dalby, P.; Sheppard, T.; Hailes, H. Transketolase catalysed upgrading of L-arabinose The one-step stereoselective synthesis of L-gluco-heptulose (2016), Green Chem., 18, 3158-3165 .
[Saravanan 2017] Saravanan, T.; Reif, M.; Yi, D.; Lorilliere, M.; Charmantray, F.; Hecquet, L.; Fessner, W. Engineering a thermostable transketolase for arylated substrates (2017), Green Chem., 19, 481-489 .
[Klaus 2017] Klaus, A.; Pfirrmann, T.; Glomb, M.A. Transketolase A from E. coli significantly suppresses protein glycation by glycolaldehyde and glyoxal in vitro (2017), J. Agric. Food Chem., 65, 8196-8202 .
[Shaw 2018] Shaw, J.A.; Henard, C.A.; Liu, L.; Dieckman, L.M.; Vazquez-Torres, A.; Bourret, T.J. Salmonella enterica serovar Typhimurium has three transketolase enzymes contributing to the pentose phosphate pathway (2018), J. Biol. Chem., 293, 11271-11282 .
[Zhang 2016] Zhang, Q.; Linnemann, T.V.; Schreiber, L.; Bartels, D. The role of transketolase and octulose in the resurrection plant Craterostigma plantagineum (2016), J. Exp. Bot., 67, 3551-3559 .
[Huo 2018] Huo, J.; Zhao, B.; Zhang, Z.; Xing, J.; Zhang, J.; Dong, J.; Fan, Z. Structure-based discovery and synthesis of potential transketolase inhibitors (2018), Molecules, 23, 2116 .
[Mesquita 2015] Mesquita, A.; Tabara, L.C.; Martinez-Costa, O.; Santos-Rodrigo, N.; Vincent, O.; Escalante, R. Dissecting the function of Atg1 complex in Dictyostelium autophagy reveals a connection with the pentose phosphate pathway enzyme transketolase (2015), Open Biology, 5, 150088 .
[Bi 2019] Bi, H.; Li, F.; Wang, H.; Ai, X. Overexpression of transketolase gene promotes chilling tolerance by increasing the activities of photosynthetic enzymes, alleviating oxidative damage and stabilizing cell structure in Cucumis sativus L. (2019), Physiol. Plant., 167, 502-515 .
[Hsu 2016] Hsu, L.J.; Hsu, N.S.; Wang, Y.L.; Wu, C.J.; Li, T.L. Structural and biochemical interrogation on transketolase from Pichia stipitis for new functionality (2016), Protein Eng. Des. Sel., 29, 513-522 .
[Affaticati 2016] Affaticati, P.E.; Dai, S.B.; Payongsri, P.; Hailes, H.C.; Tittmann, K.; Dalby, P.A. Structural analysis of an evolved transketolase reveals divergent binding modes (2016), Sci. Rep., 6, 35716 .
[Zhao 2018] Zhao, B.; Huo, J.; Liu, N.; Zhang, J.; Dong, J. Transketolase is identified as a target of herbicidal substance alpha-terthienyl by proteomics (2018), Toxins, 10, 41 .
[Shcherbakova 2022] Shcherbakova, T.A.; Baldin, S.M.; Shumkov, M.S.; Gushchina, I.V.; Nilov, D.K.; Svedas, V.K. Isolation and biochemical characterization of recombinant transketolase from Mycobacterium tuberculosis (2022), Acta naturae, 14, 93-97.
[Gushchina 2023] Gushchina, I.V.; Nilov, D.K.; Shcherbakova, T.A.; Baldin, S.M.; Svedas, V.K. Search for inhibitors of Mycobacterium tuberculosis transketolase in a series of sulfo-substituted compounds (2023), Acta naturae, 15, 81-83.